# PIK3CA (phosphatidylinositol-4,5-bisphosphate 3-kinase catalytic subunit alpha)

Organism: Homo sapiens
Source: CollecTRI2
Regulator class: candidate transcription cofactor
Content: signed links from curated resources and from text mining of abstracts (ExTRI2); counts in brackets are statements of an increase or a decrease

Activated targets (92):
- ACADM (acyl-CoA dehydrogenase medium chain): ExTRI2; PMID 29358507
- ACTA2 (actin alpha 2, smooth muscle): ExTRI2; PMID 37680723
- AKT1 (AKT serine/threonine kinase 1): ExTRI2 (44 up, 15 down); PMID 21425139, 19834495, 24486107, 20667469, 27304846, 25458846, 17202264, 23319332 and 58 more
- ALK (ALK receptor tyrosine kinase): ExTRI2 (2 up, 0 down); PMID 36585695
- APOBEC3A (apolipoprotein B mRNA editing enzyme catalytic subunit 3A): ExTRI2; PMID 32176735
- BAX (BCL2 associated X, apoptosis regulator): ExTRI2 (2 up, 1 down); PMID 37326340, 35545340, 33508292, 17575153
- CALD1 (caldesmon 1): ExTRI2; PMID 9786887
- CASP3 (caspase 3): ExTRI2; PMID 19519660
- CAT (catalase): ExTRI2; PMID 22662165
- CCND1 (cyclin D1): ExTRI2 (9 up, 1 down); PMID 32438621, 9891068, 20699365, 27602501, 28849118, 19196980, 16839745, 28461758 and 1 more
- CCNL2 (cyclin L2): ExTRI2; PMID 24522205
- CCR1 (C-C motif chemokine receptor 1): ExTRI2; PMID 29285854
- CD34 (CD34 molecule): ExTRI2; PMID 32272124
- CDH5 (cadherin 5): ExTRI2; PMID 20308428
- CDK4 (cyclin dependent kinase 4): ExTRI2 (2 up, 0 down); PMID 16839745, 35982377
- CHKA (choline kinase alpha): ExTRI2; PMID 20551061
- CRTC2 (CREB regulated transcription coactivator 2): ExTRI2; PMID 24645666
- CTNNB1 (catenin beta 1): ExTRI2 (3 up, 1 down); PMID 33344221, 22662165, 30944457, 36520954
- CXCL10 (C-X-C motif chemokine ligand 10): ExTRI2; PMID 23333920
- CXCL8 (C-X-C motif chemokine ligand 8): ExTRI2; PMID 20953381
- CXCR4 (C-X-C motif chemokine receptor 4): ExTRI2; PMID 18435916, 33068939
- DEFB4A (defensin beta 4A): ExTRI2; PMID 17982039
- DLG4 (discs large MAGUK scaffold protein 4): ExTRI2; PMID 26969072
- DLX5 (distal-less homeobox 5): ExTRI2; PMID 32632138
- DNM1L (dynamin 1L): ExTRI2; PMID 37468472, 28238799
- ECM1 (extracellular matrix protein 1): ExTRI2; PMID 15713620
- EP300 (EP300 lysine acetyltransferase): ExTRI2; PMID 36646410
- ERBB2 (erb-b2 receptor tyrosine kinase 2): ExTRI2 (3 up, 1 down); PMID 26181325, 12036925, 16376301, 33047659
- ERBB3 (erb-b2 receptor tyrosine kinase 3): ExTRI2; PMID 26181325
- FOS (Fos proto-oncogene, AP-1 transcription factor subunit): ExTRI2 (2 up, 0 down); PMID 9043658, 7701328
- FOXO4 (forkhead box O4): ExTRI2; PMID 27258970
- FOXP3 (forkhead box P3): ExTRI2; PMID 18509048
- FSCN1 (fascin actin-bundling protein 1): ExTRI2; PMID 34249689
- FTO (FTO alpha-ketoglutarate dependent dioxygenase): ExTRI2; PMID 21037323
- HES1 (hes family bHLH transcription factor 1): ExTRI2; PMID 35676931
- ICAM1 (intercellular adhesion molecule 1): ExTRI2; PMID 20301193
- IDO1 (indoleamine 2,3-dioxygenase 1): ExTRI2 (3 up, 0 down); PMID 25753288
- IL4 (interleukin 4): ExTRI2; PMID 21131429
- IL6 (interleukin 6): ExTRI2 (5 up, 2 down); PMID 19139077, 20301193, 17369495, 16046706, 33432024, 25625625, 37608890
- ITGAM (integrin subunit alpha M): ExTRI2; PMID 14672955
- ITGB1 (integrin subunit beta 1): ExTRI2; PMID 28881663
- LATS1 (large tumor suppressor kinase 1): ExTRI2 (3 up, 0 down); PMID 19656388
- LGALS1 (galectin 1): ExTRI2; PMID 34748271
- LINC00520 (long independently transcribed non-coding RNA 520): ExTRI2; PMID 27626181
- MAP3K1 (mitogen-activated protein kinase kinase kinase 1): ExTRI2; PMID 28029147, 29765551
- MAPK1 (mitogen-activated protein kinase 1): ExTRI2 (2 up, 0 down); PMID 21188463, 10330169
- MIF (macrophage migration inhibitory factor): ExTRI2; PMID 19530702
- MIR34A (microRNA 34a): ExTRI2 (2 up, 0 down); PMID 27767101
- MMP1 (matrix metallopeptidase 1): ExTRI2 (2 up, 1 down); PMID 18332138, 28637905, 24076964
- MMP3 (matrix metallopeptidase 3): ExTRI2; PMID 29210073
- MMP9 (matrix metallopeptidase 9): ExTRI2 (3 up, 0 down); PMID 30727918, 20821288, 28881663, 25326806
- MSLN (mesothelin): ExTRI2; PMID 18932194
- MTOR (mechanistic target of rapamycin kinase): ExTRI2 (5 up, 2 down); PMID 20681032, 34913837, 24599934, 31966614, 31373426, 26905199, 23475782, 31018249 and 1 more
- MUC2 (mucin 2, oligomeric mucus/gel-forming): ExTRI2; PMID 15665513
- MYC (MYC proto-oncogene, bHLH transcription factor): ExTRI2 (2 up, 1 down); PMID 26567140, 31652979, 22315990, 36520954
- NFAT5 (nuclear factor of activated T cells 5): ExTRI2; PMID 16728507
- NTRK1 (neurotrophic receptor tyrosine kinase 1): ExTRI2; PMID 31600013
- PDGFB (platelet derived growth factor subunit B): ExTRI2; PMID 26976956
- PDK1 (pyruvate dehydrogenase kinase 1): ExTRI2; PMID 23580570
- PDPK1 (3-phosphoinositide dependent protein kinase 1): ExTRI2; PMID 24739482, 20951966
- PIK3CB (phosphatidylinositol-4,5-bisphosphate 3-kinase catalytic subunit beta): ExTRI2; PMID 25047838
- PIK3R1 (phosphoinositide-3-kinase regulatory subunit 1): ExTRI2 (2 up, 1 down); PMID 12569555, 15662137, 10330169
- PLAU (plasminogen activator, urokinase): ExTRI2 (3 up, 0 down); PMID 12370824, 19430491
- PLCG2 (phospholipase C gamma 2): ExTRI2; PMID 19815551
- PLIN5 (perilipin 5): ExTRI2; PMID 31274012
- PMVK (phosphomevalonate kinase): ExTRI2; PMID 22561102
- POMC (proopiomelanocortin): ExTRI2 (2 up, 0 down); PMID 24990862, 19883613, 29289646
- PPARA (peroxisome proliferator activated receptor alpha): ExTRI2; PMID 31274012
- PRDM4 (PR/SET domain 4): ExTRI2; PMID 30158592
- PRKAA1 (protein kinase AMP-activated catalytic subunit alpha 1): ExTRI2; PMID 26742424
- PRKCZ (protein kinase C zeta): ExTRI2 (2 up, 0 down); PMID 21464441
- PTK2 (protein tyrosine kinase 2): ExTRI2; PMID 22064833
- PTK2B (protein tyrosine kinase 2 beta): ExTRI2 (3 up, 0 down); PMID 32120136, 20308428, 12356726, 24124465
- RAC1 (Rac family small GTPase 1): ExTRI2 (5 up, 0 down); PMID 25311989, 26553657, 20308428, 26202910
- RAE1 (ribonucleic acid export 1): ExTRI2; PMID 21966273
- RAF1 (Raf-1 proto-oncogene, serine/threonine kinase): ExTRI2; PMID 7701328
- RELN (reelin): ExTRI2; PMID 27071537
- RHOA (ras homolog family member A): ExTRI2 (3 up, 0 down); PMID 28289332, 26553657
- RPGRIP1L (RPGRIP1 like): ExTRI2; PMID 21037323
- RPS6KA1 (ribosomal protein S6 kinase A1): ExTRI2; PMID 23580570
- RPS6KB1 (ribosomal protein S6 kinase B1): ExTRI2 (4 up, 0 down); PMID 31373426, 33540491, 15930273, 10094829
- SDHC (succinate dehydrogenase complex subunit C): ExTRI2; PMID 19619128
- SEC23A (SEC23 homolog A, COPII component): ExTRI2; PMID 35829701
- SETD9 (SET domain containing 9): ExTRI2; PMID 28029147
- SNHG1 (small nucleolar RNA host gene 1): ExTRI2; PMID 36484399
- SQSTM1 (sequestosome 1): ExTRI2; PMID 26802026, 24121124
- STAT1 (signal transducer and activator of transcription 1): ExTRI2; PMID 25753288
- TEK (TEK receptor tyrosine kinase): ExTRI2 (3 up, 0 down); PMID 15687236
- TIMM13 (translocase of inner mitochondrial membrane 13): ExTRI2; PMID 22772991
- TMSB4Y (thymosin beta 4 Y-linked): ExTRI2; PMID 25652683
- TNF (tumor necrosis factor): ExTRI2 (2 up, 0 down); PMID 11328375, 37608890
- VEGFA (vascular endothelial growth factor A): ExTRI2 (3 up, 1 down); PMID 25338747, 16775835, 27771839, 25326806, 35402577

Repressed targets (92):
- AGRP (agouti related neuropeptide): ExTRI2; PMID 19883613, 29850651
- AKT2 (AKT serine/threonine kinase 2): ExTRI2; PMID 21425139, 30012111
- ANGPTL4 (angiopoietin like 4): ExTRI2; PMID 16870142
- AR (androgen receptor): ExTRI2 (0 up, 3 down); PMID 19276248
- ATF4 (activating transcription factor 4): ExTRI2 (1 up, 2 down); PMID 37025861, 32365457
- AXIN2 (axin 2): ExTRI2; PMID 28296140
- AXL (AXL receptor tyrosine kinase): ExTRI2; PMID 25873175
- BCL2 (BCL2 apoptosis regulator): ExTRI2 (1 up, 2 down); PMID 27551473, 33508292, 23172887, 35545340, 37326340
- CALM1 (calmodulin 1): ExTRI2; PMID 28427202
- CCNE1 (cyclin E1): ExTRI2; PMID 31516747
- CD274 (CD274 molecule): ExTRI2 (5 up, 5 down); PMID 37469254, 34377593, 33054840, 32843527, 32983983, 27687306, 30670970, 32596285 and 3 more
- CD44 (CD44 molecule (IN blood group)): ExTRI2 (1 up, 1 down); PMID 36520954, 34203838
- CD80 (CD80 molecule): ExTRI2; PMID 31112530
- CD8A (CD8 subunit alpha): ExTRI2; PMID 32843527
- CDH1 (cadherin 1): ExTRI2 (3 up, 3 down); PMID 21377268, 25896413, 33344221, 27071537, 34804623
- CDK2 (cyclin dependent kinase 2): ExTRI2; PMID 28849118, 28662101, 31516747
- CDKN1B (cyclin dependent kinase inhibitor 1B): ExTRI2 (0 up, 2 down); PMID 16839745, 26567140, 23504389
- CDKN2A (cyclin dependent kinase inhibitor 2A): ExTRI2; PMID 26832731
- CXCR5 (C-X-C motif chemokine receptor 5): ExTRI2; PMID 34203838
- DAXX (death domain associated protein): ExTRI2 (2 up, 1 down); PMID 35718818
- DCTN6 (dynactin subunit 6): ExTRI2 (1 up, 1 down); PMID 16839745, 26567140, 28461758
- DYNC1H1 (dynein cytoplasmic 1 heavy chain 1): ExTRI2; PMID 23001375
- E2F1 (E2F transcription factor 1): ExTRI2 (0 up, 2 down); PMID 32732866, 29845287
- EDN1 (endothelin 1): ExTRI2; PMID 29416916
- EGFR (epidermal growth factor receptor): ExTRI2; PMID 18097548, 36411339
- EIF4EBP1 (eukaryotic translation initiation factor 4E binding protein 1): ExTRI2; PMID 24597478
- ESR1 (estrogen receptor 1): ExTRI2 (1 up, 2 down); PMID 30315845, 26969072, 16376301
- EZH2 (enhancer of zeste 2 polycomb repressive complex 2 subunit): ExTRI2 (0 up, 2 down); PMID 28060766
- FASN (fatty acid synthase): ExTRI2; PMID 18516290
- FLT1 (fms related receptor tyrosine kinase 1): ExTRI2; PMID 28392480
- FOXM1 (forkhead box M1): ExTRI2; PMID 32976773
- FOXO1 (forkhead box O1): ExTRI2 (1 up, 1 down); PMID 21646544, 15950905, 33577435, 24746199
- FOXO3 (forkhead box O3): ExTRI2 (1 up, 1 down); PMID 27258970, 21752881, 15950905
- GALP (galanin like peptide): ExTRI2 (2 up, 1 down); PMID 24796383
- GLI1 (GLI family zinc finger 1): ExTRI2 (0 up, 2 down); PMID 31492956, 23900341
- GPT2 (glutamic--pyruvic transaminase 2): ExTRI2 (0 up, 3 down); PMID 34751411, 27321283, 30258894
- GPX1 (glutathione peroxidase 1): ExTRI2; PMID 27176043
- GSN (gelsolin): ExTRI2 (0 up, 2 down); PMID 30568254, 31525283
- HGF (hepatocyte growth factor): ExTRI2; PMID 28296140
- HIF1A (hypoxia inducible factor 1 subunit alpha): ExTRI2 (3 up, 6 down); PMID 21658608, 23748663, 16775835, 35411937, 16051672, 20139176, 36442757, 34759456
- IGF1 (insulin like growth factor 1): ExTRI2; PMID 28296140
- IGF1R (insulin like growth factor 1 receptor): ExTRI2; PMID 36411339
- IGF2 (insulin like growth factor 2): ExTRI2; PMID 28296140
- IGFBP1 (insulin like growth factor binding protein 1): ExTRI2; PMID 36490341
- IL12B (interleukin 12B): ExTRI2 (2 up, 3 down); PMID 17347151, 19380768, 23074227
- INPP4B (inositol polyphosphate-4-phosphatase type II B): ExTRI2 (0 up, 2 down); PMID 34035258, 34616876
- KAT6A (lysine acetyltransferase 6A): ExTRI2; PMID 29021135
- KDM1A (lysine demethylase 1A): ExTRI2; PMID 31704733
- KMT2D (lysine methyltransferase 2D): ExTRI2; PMID 28336670
- LEP (leptin): ExTRI2 (1 up, 1 down); PMID 26167406, 18559540
- LOX (lysyl oxidase): ExTRI2; PMID 34202354
- MAP3K5 (mitogen-activated protein kinase kinase kinase 5): ExTRI2; PMID 23001375
- MCL1 (MCL1 apoptosis regulator, BCL2 family member): ExTRI2; PMID 36381235
- MME (membrane metalloendopeptidase): ExTRI2 (0 up, 3 down); PMID 32272124
- MYBL2 (MYB proto-oncogene like 2): ExTRI2; PMID 32843527
- NOS2 (nitric oxide synthase 2): ExTRI2; PMID 17488650
- NOS3 (nitric oxide synthase 3): ExTRI2 (1 up, 1 down); PMID 29658231, 21937609, 31437529
- NPPA (natriuretic peptide A): ExTRI2 (1 up, 1 down); PMID 32142359, 23001375
- NPPB (natriuretic peptide B): ExTRI2; PMID 23001375
- NTS (neurotensin): ExTRI2; PMID 22700584
- PARP1 (poly(ADP-ribose) polymerase 1): ExTRI2 (1 up, 1 down); PMID 29848705, 29715106
- PDCD1 (programmed cell death 1): ExTRI2; PMID 32843527
- PDE8A (phosphodiesterase 8A): ExTRI2; PMID 27408772
- PDGFD (platelet derived growth factor D): ExTRI2; PMID 28392480
- PIK3CG (phosphatidylinositol-4,5-bisphosphate 3-kinase catalytic subunit gamma): ExTRI2 (1 up, 1 down); PMID 37416479, 17202264
- PIK3IP1 (phosphoinositide-3-kinase interacting protein 1): ExTRI2; PMID 36521557
- PLA2G1B (phospholipase A2 group IB): ExTRI2; PMID 32559461
- PLA2G4A (phospholipase A2 group IVA): ExTRI2; PMID 32559461
- PRKCI (protein kinase C iota): ExTRI2; PMID 22120720
- PTEN (phosphatase and tensin homolog): ExTRI2 (2 up, 2 down); PMID 35619132, 22812189, 30844755, 18097548, 30849534
- PTX3 (pentraxin 3): ExTRI2; PMID 34202354, 28223411
- PVALB (parvalbumin): ExTRI2; PMID 33876772
- RETN (resistin): ExTRI2; PMID 12437985
- SERPINA5 (serpin family A member 5): ExTRI2; PMID 33729480
- SGK1 (serum/glucocorticoid regulated kinase 1): ExTRI2 (1 up, 1 down); PMID 19619128, 30943409
- SGK3 (serum/glucocorticoid regulated kinase family member 3): ExTRI2 (2 up, 1 down); PMID 25458846, 19573809
- SIRT1 (sirtuin 1): ExTRI2; PMID 27767101
- SIRT4 (sirtuin 4): ExTRI2 (1 up, 1 down); PMID 36646410
- SIRT6 (sirtuin 6): ExTRI2; PMID 27767101
- SLC2A1 (solute carrier family 2 member 1): ExTRI2; PMID 24597478, 8663584
- SLTM (SAFB like transcription modulator): ExTRI2; PMID 22315990
- SNAI1 (snail family transcriptional repressor 1): ExTRI2 (0 up, 2 down); PMID 33344221, 21377268
- SNAI2 (snail family transcriptional repressor 2): ExTRI2; PMID 21377268, 30727918
- SOD2 (superoxide dismutase 2): ExTRI2 (1 up, 1 down); PMID 27176043, 22662165
- STAT3 (signal transducer and activator of transcription 3): ExTRI2 (1 up, 1 down); PMID 27771839, 28296140, 21637744
- TAGLN (transgelin): ExTRI2; PMID 24283363
- TGFA (transforming growth factor alpha): ExTRI2; PMID 37199488
- TMC6 (transmembrane channel like 6): ExTRI2; PMID 33072577
- TP53 (tumor protein p53): ExTRI2 (2 up, 1 down); PMID 17060456, 23640975
- TP63 (tumor protein p63): ExTRI2; PMID 27681615
- TP73 (tumor protein p73): ExTRI2; PMID 23640975
- VIM (vimentin): ExTRI2; PMID 33344221

Targets with no sign in the literature, given a positive sign by the database's default rules (49):
- AKT3 (AKT serine/threonine kinase 3): ExTRI2; PMID 21425139
- ALCAM (activated leukocyte cell adhesion molecule): ExTRI2; PMID 35415375
- APOBEC3B (apolipoprotein B mRNA editing enzyme catalytic subunit 3B): ExTRI2; PMID 31357602
- APPL1 (adaptor protein, phosphotyrosine interacting with PH domain and leucine zipper 1): ExTRI2; PMID 27511117
- BCL2L1 (BCL2 like 1): ExTRI2; PMID 32419250
- BECN1 (beclin 1): ExTRI2; PMID 26802026
- BRAF (B-Raf proto-oncogene, serine/threonine kinase): ExTRI2; PMID 21174064
- CCND2 (cyclin D2): ExTRI2; PMID 28662101
- CD247 (CD247 molecule): ExTRI2; PMID 38017109
- CD3E (CD3 epsilon subunit of T-cell receptor complex): ExTRI2; PMID 38017109
- CTLA4 (cytotoxic T-lymphocyte associated protein 4): ExTRI2; PMID 38017109
- DBF4 (DBF4-CDC7 kinase regulatory subunit): ExTRI2; PMID 27341472
- DLL4 (delta like canonical Notch ligand 4): ExTRI2; PMID 24043760
- EEF2K (eukaryotic elongation factor 2 kinase): ExTRI2; PMID 35513296
- EIF4G1 (eukaryotic translation initiation factor 4 gamma 1): ExTRI2; PMID 27771839
- FGF10 (fibroblast growth factor 10): ExTRI2; PMID 35676931
- GSK3B (glycogen synthase kinase 3 beta): ExTRI2; PMID 26567140, 19196980
- HK2 (hexokinase 2): ExTRI2; PMID 36113339
- HPSE (heparanase): ExTRI2; PMID 25606800
- HRAS (HRas proto-oncogene, GTPase): ExTRI2; PMID 15178440
- IGFBP2 (insulin like growth factor binding protein 2): ExTRI2; PMID 28662101
- IGFBP5 (insulin like growth factor binding protein 5): ExTRI2; PMID 25422220
- INS (insulin): ExTRI2; PMID 23568272
- ISL1 (ISL LIM homeobox 1): ExTRI2; PMID 35676931
- ITGB6 (integrin subunit beta 6): ExTRI2; PMID 35415375
- LCK (LCK proto-oncogene, Src family tyrosine kinase): ExTRI2; PMID 38017109
- LCP2 (lymphocyte cytosolic protein 2): ExTRI2; PMID 38017109
- LIFR (LIF receptor subunit alpha): ExTRI2; PMID 25915540
- MAP1LC3A (microtubule associated protein 1 light chain 3 alpha): ExTRI2; PMID 26802026
- NFE2L2 (NFE2 like bZIP transcription factor 2): ExTRI2; PMID 36113339
- NT5C (5', 3'-nucleotidase, cytosolic): ExTRI2; PMID 28059163
- NTRK3 (neurotrophic receptor tyrosine kinase 3): ExTRI2; PMID 27511117
- PDCD1LG2 (programmed cell death 1 ligand 2): ExTRI2; PMID 32596285
- PRF1 (perforin 1): ExTRI2; PMID 38017109
- RNF215 (ring finger protein 215): ExTRI2; PMID 38025833
- SCN5A (sodium voltage-gated channel alpha subunit 5): ExTRI2; PMID 37318009
- SLC2A4 (solute carrier family 2 member 4): ExTRI2; PMID 21646544
- SOX9 (SRY-box transcription factor 9): ExTRI2; PMID 35676931
- TGFB1 (transforming growth factor beta 1): ExTRI2; PMID 22580345
- TRIB1 (tribbles pseudokinase 1): ExTRI2; PMID 28662101
- TRPC6 (transient receptor potential cation channel subfamily C member 6): ExTRI2; PMID 33625929
- TYMS (thymidylate synthetase): ExTRI2; PMID 29845287
- UCP1 (uncoupling protein 1): ExTRI2; PMID 30158592
- VDR (vitamin D receptor): ExTRI2; PMID 19789368
- XIAP (X-linked inhibitor of apoptosis): ExTRI2; PMID 27602501
- YAP1 (Yes1 associated transcriptional regulator): ExTRI2; PMID 29545474
- YWHAZ (tyrosine 3-monooxygenase/tryptophan 5-monooxygenase activation protein zeta): ExTRI2; PMID 34249689
- ZAP70 (zeta chain of T cell receptor associated protein kinase 70): ExTRI2; PMID 38017109
- ZEB1 (zinc finger E-box binding homeobox 1): ExTRI2; PMID 30727918
